Pathway figure: Scheme of the actions of mitochondrial poisons such as DNP and CCCP
Paper: Dictyostelium Differentiation-Inducing Factor-1 Promotes Glucose Uptake, at Least in Part, via an AMPK-Dependent Pathway in Mouse 3T3-L1 Cells. Yuzuru Kubohara, et al. Int J Mol Sci. 2021 Mar;22(5):2293. PMC7956221, F8

Caption: (A) Scheme of the actions of mitochondrial poisons such as DNP and CCCP. These compounds reduce ATP production and thus increase the AMP/ATP ratio, activating AMP kinase and promoting glucose uptake. AICAR is an activator and compound C is an inhibitor of AMP kinase. (B) Proposed scheme for the actions of DIF. By uncoupling mitochondrial activities, DIF may disturb ATP production and activate AMPK, which may then induce GLUT1 translocation to the plasma membrane and glucose uptake. It is generally unknown how AMPK activation induces GLUT1 translocation, whereas AMPK activation may inhibit GLUT1 internalization (endocytosis) to promote glucose uptake by triggering the degradation of TXNIP (thioredoxin-interacting protein), a stimulator of GLUT1 endocytosis [,]. Note that DIF may induce GLUT1 translocation partly via an AMPK-independent pathway, but it remains to be elucidated how DIF induces GLUT1 translocation. Glucose may be metabolized immediately via glycolysis and via the TCA cycle.
